Organism: Homo sapiens
Location: Membrane; Multi-pass membrane protein (Potential)
General function: Involved in secondary active sulfate transmembrane transporter activity
Specific function: DIDS- and thiosulfate- sensitive anion exchanger mediating chloride, sulfate and oxalate transport. Mediates chloride/bicarbonate exchange or chloride-independent bicarbonate extrusion thus assuring bicarbonate secretion. Inhibited by ammonium and thiosulfate
Domains: STAS (PF01740), Sulfate_transp (PF00916)

Associated metabolites
Hydrogen carbonate; Chloride ion

Gene Ontology
Component: integral to membrane; intrinsic to membrane; membrane part; membrane; cell part
Function: substrate-specific transmembrane transporter activity; secondary active sulfate transmembrane transporter activity; sulfate transmembrane transporter activity; inorganic anion transmembrane transporter activity; anion transmembrane transporter activity; ion transmembrane transporter activity; transporter activity; transmembrane transporter activity
Process: establishment of localization; transport; ion transport; anion transport; inorganic anion transport; sulfate transport; transmembrane transport

References
PMID 15489334, PMID 16710414, PMID 11834742, PMID 15800055

Protein: Solute carrier family 26 member 9 (gene SLC26A9, UniProt Q7LBE3, HMDBP05243, locus 1q32.1); also called Anion transporter/exchanger protein 9